TNFAIP3 (tumor necrosis factor, alpha-induced protein 3)
Signalling relations curated in SPIKE. Organism: Homo sapiens.

- Member of: TNFR-Signalosome (complex)
- Upstream: FOXL2 activates (+) TNFAIP3 by transcription regulation [Benayoun 2009, PMID 19010791] [Batista 2007, PMID 17360647]
- Upstream: NFkB activates (+) TNFAIP3 by transcription regulation [Verstrepen 2010, PMID 20599425] [He KL 2002, PMID 12167698]
- Downstream: TNFAIP3 inhibits (-) IKK by physical interaction, acting on IKBKB [Mauro 2006, PMID 16684768]
- Downstream: TNFAIP3 inhibits (-) TNFR-Signalosome by transcription regulation, acting on IKBKG [Zhang 2000, PMID 10755617]
- Downstream: TNFAIP3 inhibits (-) BECN1 by deubiqitination [Shi 2010, PMID 20501938]
- Downstream: TNFAIP3 inhibits (-) IKBKG by deubiqitination [Hinz 2010, PMID 20932475]
- Downstream: TNFAIP3 inhibits (-) RIPK1 by deubiqitination [Wertz 2004, PMID 15258597]
- Downstream: TNFAIP3 inhibits (-) TBK1 by physical interaction [Chau 2008, PMID 18353649]
- Downstream: TNFAIP3 inhibits (-) IKBKE by physical interaction [Chau 2008, PMID 18353649]
- Downstream: TNFAIP3 inhibits (-) the regulation of TRADD by TNFRSF1A by physical interaction, acting on TRADD [Hur GM 2003, PMID 12654725]
- Downstream: TNFAIP3 inhibits (-) the regulation of RIPK1 by TNFRSF1A by physical interaction, acting on TRADD [Hur GM 2003, PMID 12654725]
- Interacts with: TNIP1 (IP) [PMID 11389905, 16713569, 20599425]; RNF11 (Y2H) [PMID 15231748, 20599425]; IKBKG [PMID 10755617, 11389905]; TNFAIP3 [PMID 11389905]; TNFAIP3 [PMID 11389905]; TRAF6 (Y2H) [PMID 11463333, 17145710]; TRAF2 (IP) [PMID 10755617, 16713569]; TRAF1 (IP) [PMID 16713569]; TNIP2 [PMID 11389905, 15169888]; YWHAZ (Y2H) [PMID 20936779]; YWHAG (Y2H) [PMID 20936779]; TAX1BP1 (IP) [PMID 11389905, 20599425]; LAPTM5 (Y2H) [PMID 15231748]; TICAM1 (IP) [PMID 15474016]